MNXR175656: polysialic-acid O-acetyltransferase

Reaction: acetyl-CoA + CPD-10464 = CoA + CPD-10465
Mass and charge balanced.
Compounds:
- acetyl-CoA (MNXM1104266; chebi:57288), C23H34N7O17P3S, charge -4, SMILES CC(=O)SCCNC(=O)CCNC(=O)[C@H](O)C(C)(C)COP(=O)([O-])OP(=O)([O-])OC[C@H]1O[C@@H](N2C=NC3=C2N=CN=C3N)[C@H](O)[C@@H]1OP(=O)([O-])[O-]
- CPD-10464 (MNXM507003; seedM:cpd22691), C44H64N4O33*2, charge -4, SMILES [*]O[C@H](CO)[C@@H](O)[C@@H]1O[C@@](O[C@H](CO)[C@@H](O)[C@@H]2O[C@@](O[C@H](CO)[C@@H](O)[C@@H]3O[C@@](O[C@H](CO)[C@@H](O)[C@@H]4O[C@@](O[*])(C(=O)[O-])C[C@H](O)[C@H]4NC(C)=O)(C(=O)[O-])C[C@H](O)[C@H]3NC(C)=O)(C(=O)[O-])C[C@H](O)[C@H]2NC(C)=O)(C(=O)[O-])C[C@H](O)[C@H]1NC(C)=O
- CoA (MNXM727276; chebi:57287), C21H32N7O16P3S, charge -4, SMILES CC(C)(COP(=O)([O-])OP(=O)([O-])OC[C@H]1O[C@@H](N2C=NC3=C2N=CN=C3N)[C@H](O)[C@@H]1OP(=O)([O-])[O-])[C@@H](O)C(=O)NCCC(=O)NCCS
- CPD-10465 (MNXM729204; seedM:cpd22692), C46H66N4O34*2, charge -4, SMILES [*]O[C@H](CO)[C@@H](OC(C)=O)[C@@H]1O[C@@](O[C@H](CO)[C@@H](O)[C@@H]2O[C@@](O[C@H](CO)[C@@H](O)[C@@H]3O[C@@](O[C@H](CO)[C@@H](O)[C@@H]4O[C@@](O[*])(C(=O)[O-])C[C@H](O)[C@H]4NC(C)=O)(C(=O)[O-])C[C@H](O)[C@H]3NC(C)=O)(C(=O)[O-])C[C@H](O)[C@H]2NC(C)=O)(C(=O)[O-])C[C@H](O)[C@H]1NC(C)=O
EC numbers: 2.3.1.136 (polysialic-acid O-acetyltransferase)

The same reaction in each source database:
- ModelSEED rxn20604 (polysialic-acid O-acetyltransferase; LRAT; POLYSIALIC-ACID-O-ACETYLTRANSFERASE-RXN.c; acetyl-CoA:polysialic-acid O-acetyltransferase; lecithin retinol acyl transferase; lecithin-retinol acyltransferase; lecithin:retinol acyltransferase; retinyl ester synthase): Acetyl-CoA + CPD-10464 = CoA + CPD-10465
